Reaction: a 13-methyl-3-oxotetradecanoyl-[acp] + H(+) + NADPH = a (3R)-3-hydroxy-13-methyltetradecanoyl-[acp] + NADP(+)
Mass and charge balanced.

The same reaction in each source database:
- MetaCyc: a (3R)-3-hydroxy-13-methyltetradecanoyl-[acp] + NADP+ <= a 13-methyl-3-oxotetradecanoyl-[acp] + NADPH + H+

Names: 3-oxoacyl-[acyl-carrier-protein] reductase
EC numbers: 1.1.1.100 (3-oxoacyl-[acyl-carrier-protein] reductase)
Source identifiers: MetaCyc RXN-21665
MetaNetX MNXR193312
